References for The Eukaryotic Inner Membrane Peptidase Complex (IMPC) Family (TC 9.B.391)
============================================================

Esser, K., P.S. Jan, E. Pratje, and G. Michaelis. (2004). The mitochondrial IMP peptidase of yeast: functional analysis of domains and identification of Gut2 as a new natural substrate. Mol. Genet. Genomics 271: 616-626.
Sandhu, H., R. Hedman, F. Cymer, R. Kudva, N. Ismail, and G. von Heijne. (2021). Cotranslational Translocation and Folding of a Periplasmic Protein Domain in Escherichia coli. J. Mol. Biol. 433: 167047.